iAM_Pc455: Transport, fatty acids
Organism: Plasmodium cynomolgi strain B
1 reaction.
The model file names no subsystems; reactions are grouped by the subsystem or pathway that their identifiers have in BiGG, VMH, KEGG or MetaCyc, so a group may be only a fragment of its pathway.

1. Fatty acid transport,C14:0 (Plastid to cytosol)
   Tetradecanoate (n-C14:0) [chloroplast] ⇌ Tetradecanoate (n-C14:0) [cytosol]